Y-linked spermatogenic failure
KEGG disease H02534
Category: Reproductive system disease

The important role of the human Y chromosome in the causation of male infertility is increasingly recognized. The Y chromosome harbors a number of genes essential for testis development and function.

Genes:
* USP9Y (ubiquitin specific peptidase 9 Y-linked)
* BPY2 (basic charge Y-linked 2)
* CDY1 (chromodomain Y-linked 1)
* DAZ1 (deleted in azoospermia 1)
* DAZ2 (deleted in azoospermia 2)
* DDX3Y (DEAD-box helicase 3 Y-linked)
* PRY (PTPN13 like Y-linked)
* PRY2 (PTPN13 like Y-linked 2)
* RBMY1A1 (RNA binding motif protein Y-linked family 1 member A1)

Parent group:
* Spermatogenic failure

Subgroups:
* Sertoli cell-only syndrome

Classification:
* Human diseases in ICD-11 classification > 16 Diseases of the genitourinary system > Diseases of the male genital system > GB04  Male infertility

Cross-references:
* ICD-11: GB04.Y
* MeSH: C537587 C564030
* OMIM: 400042 415000

References:
* Colaco S and Modi D. Genetics of the human Y chromosome and its association with male infertility. Reprod Biol Endocrinol 16:14 (2018) doi:10.1186/s12958-018-0330-5
* Lu C et al. The association of Y chromosome haplogroups with spermatogenic failure in the Han Chinese. J Hum Genet 52:659-663 (2007) doi:10.1007/s10038-007-0160-3
* Eloualid A et al. Association of spermatogenic failure with the b2/b3 partial AZFc deletion. PLoS One 7:e34902 (2012) doi:10.1371/journal.pone.0034902
* Sun C et al. An azoospermic man with a de novo point mutation in the Y-chromosomal gene USP9Y. Nat Genet 23:429-32 (1999) PMID:10581029 [USP9Y]
* Wong EY et al. VCY2 protein interacts with the HECT domain of ubiquitin-protein ligase E3A. Biochem Biophys Res Commun 296:1104-11 (2002) PMID:12207887 [BPY2]
* Machev N et al. Sequence family variant loss from the AZFc interval of the human Y chromosome, but not gene copy loss, is strongly associated with male infertility. J Med Genet 41:814-25 (2004) PMID:15520406 [CDY1]
* Ferlin A et al. Association of partial AZFc region deletions with spermatogenic impairment and male infertility. J Med Genet 42:209-13 (2005) PMID:15744033 [DAZ1 DAZ2]
* Foresta C et al. Deletion and expression analysis of AZFa genes on the human Y chromosome revealed a major role for DBY in male infertility. Hum Mol Genet 9:1161-9 (2000) PMID:10767340 [DDX3Y]
* Repping S et al. A family of human Y chromosomes has dispersed throughout northern Eurasia despite a 1.8-Mb deletion in the azoospermia factor c region. Genomics 83:1046-52 (2004) PMID:15177557 [PRY, PRY2, RBMY1A1]
